cobalt(II) acetate
Homo sapiens, Comparative Toxicogenomics Database, MeSH C521309

Cobalt(II) acetate results in increased expression of protein:
- HIF1A (PMID 16357179)
